YBL005W-A (SGD:S000002146)
Organism: Saccharomyces cerevisiae S288C
Type: Gene Ontology causal activity model

Annotated activities:
- YBL005W-A has RNA binding [PMID 9582191]
- YBL005W-A acts in retrotransposition [PMID 9582191]
Other statements:
- YBL005W-A (located in retrotransposon nucleocapsid) [PMID 9582191]